A pathway in Homo sapiens.

Steps of the pathway (the order is not curated; it follows the arrows of the diagram):
1. Unfolded protein stimulates 2xERN1 {P at Ser724} complex
2. 2xERN1 {P at Ser724} complex -> MAPK8
3. MAPK8 -> [Apoptosis]
4. (PERK (EIF2AK3), HSPA5) -> Unfolded protein (HSPA5) (promoted by [SARS, IBV infection])
5. (ERN1, HSPA5) -> Unfolded protein (HSPA5) (promoted by OC43 infection (S))
6. (ATF6, HSPA5) => Unfolded protein (HSPA5)
7. PERK (EIF2AK3) -> 2xPERK (EIF2AK3) {P} complex (promoted by [SARS, IBV infection])
8. ERN1 -> ERN1 {P at Ser724} (promoted by OC43 infection (S))
9. ATF6 => ATF6
10. ATF6 => ATF6 [golgi]
11. ATF6 [golgi] => ATF6-p50 (promoted by MVH infection (SARS 8ab); catalysed by (S2P (MBTPS2), S1P (MBTPS1)); PMID 11163209)
12. ATF6-p50 => ERSE ER stress response element; ERSE-II ER stress response element
13. XBP1u + 2xERN1 {P at Ser724} complex -> XBP1 (inhibited by SARS E)
14. XBP1u -| XBP1
15. XBP1u -| UPRE unfolded protein response element; ERSE ER stress response element
16. XBP1 -> UPRE unfolded protein response element; ERSE ER stress response element
17. UPRE unfolded protein response element; ERSE ER stress response element -> [ER protein chaperones Lipid biosynthesis ER-associated degradation] [nucleus]
18. EIF2A (EIF2S1) => EIF2A (EIF2S1) {P at Ser49, P at Ser52} (catalysed by (GCN2 (MAP1LC3A), HRI (EIF2AK1)), 2xPKR (EIF2AK2) {P}:dsRNA complex, 2xPERK (EIF2AK3) {P} complex)
19. EIF2A (EIF2S1) {P at Ser49, P at Ser52} -| [Global protein translation]
20. EIF2A (EIF2S1) {P at Ser49, P at Ser52} -> ATF4
21. ATF4 -> CHOP (DDIT3)
22. ATF4 -> CRE cAMP response element [nucleus]
23. CHOP (DDIT3) -> PP1:GADD34 (PPP1R15A) complex
24. CHOP (DDIT3) -> [Apoptosis]
25. CHOP (DDIT3) -> C/EBP CCAAT enhancer binding protein [nucleus]
26. PP1:GADD34 (PPP1R15A) complex -| EIF2A (EIF2S1) {P at Ser49, P at Ser52}
27. CRE cAMP response element [nucleus] -> [Amino acid synthesis Antioxidant response Apoptosis] [nucleus]
28. [SARS, OC43, MHV, IBV infection] -> EIF2A (EIF2S1) {P at Ser49, P at Ser52}
29. MERS 4a -| dsRNA
30. PP1 (PPP1R14D, PPP1R3E, PPP1R16A, PPP1R1C, PPP1R3A, PPP1R2, PPP1R1B, PPP1R8, PPP1R16B, PPP1R12C, PPP1R14C, PPP1R11, PPP1R14B, PPP1R15A, PPP1R9A, PPP1R9B, PPP1R12B, PPP1R1A, PPP1R7, PPP1R14A, PPP1R3C, PPP1R3G, PPP1R15B, PPP1R12A, PPP1R3F, PPP1R13B, PPP1R3B, PPP1R3D, PPP1R10, PPP1CB, PPP1CC, PPP1CA) is linked to PP1
31. nsp15 -| PKR (EIF2AK2)
32. PKR (EIF2AK2) => 2xPKR (EIF2AK2) {P}:dsRNA complex (with dsRNA)
33. (CHOP (DDIT3), XBP1) drives transcription or translation of (CHOP (DDIT3), XBP1) (stimulated by ERSE ER stress response element; ERSE-II ER stress response element)
34. BCL2 [nucleus] drives transcription or translation of BCL2 [nucleus] (stimulated by C/EBP CCAAT enhancer binding protein [nucleus])

Gene products (49): S, MAP1LC3A, EIF2AK1, MAPK8, ERN1, XBP1, MBTPS2, ATF6, BCL2, ATF4, EIF2AK2, MBTPS1, EIF2S1, PPP1R15A, DDIT3, EIF2AK3, HSPA5, E, PPP1R14D, PPP1R3E, PPP1R16A, PPP1R1C, PPP1R3A, PPP1R2, PPP1R1B, PPP1R8, PPP1R16B, PPP1R12C, PPP1R14C, PPP1R11, PPP1R14B, PPP1R9A, PPP1R9B, PPP1R12B, PPP1R1A, PPP1R7, PPP1R14A, PPP1R3C, PPP1R3G, PPP1R15B, PPP1R12A, PPP1R3F, PPP1R13B, PPP1R3B, PPP1R3D, PPP1R10, PPP1CB, PPP1CC, PPP1CA

This is the pathway: Endoplasmic reticulum stress response in coronavirus infection
Organism: Homo sapiens. WikiPathways WP4861.
Classified as: disease pathway; stress response pathway; severe acute respiratory syndrome; viral infectious disease

This pathway model describes how the three branches of the Unfolded Protein Response (UPR) signaling pathway are activated and regulated during human coronavirus infection [DOI: 10.1146/annurev-micro-020518-115759]. During coronavirus infection, viral proteins are produced in large amounts in the ER, exceeding the ER’s protein folding capacity and leading to large amounts of unfolded proteins. This results in ER stress and activation of the UPR through transmembrane sensors PERK, IRE1 and ATF6. Pathways activation occurs when the protein chaperone GRP78 (HSPA5) dissociates from the PERK/IRE1/ATF6 to bind unfolded proteins, which leads to oligomerization, autophosphorylation and activation [DOI: 10.1107/S0907444911006445].
Activated PERK inactivates eIF2α by phosphorylation, leading to a decrease in overall protein synthesis. eIF2α can also be phosphorylated by several other kinases (HRI, GCN2, PKR). PKR activation is shown to be suppressed by coronavirus nsp15 and dsRNA-binding activity of MERS-CoV protein 4a. Activated IRE1 (ERN1) has multiple downstream effects. The IRE1 RNase domain is involved in unconventional splicing of XBP1, creating XBP1S which induces expression of protein folding genes. The RNase domain can also break down mRNAs (IRE1-dependent mRNA decay, RIDD), helping to establish ER homeostasis. Finally, the kinase activity of IRE1 also activates a signaling cascade that leads to the JNK pathway, triggering apoptosis. It is thought that the SARS-CoV E protein suppresses activation of the IRE1 pathway and SARS-CoV-induced apoptosis [10.1371/journal.ppat.1002315]. 
Activated ATF6 is translocated to Golgi and cleaved [DOI: 10.1016/s1097-2765(00)00133-7] to release ATF6-p50, a transcription factor that induces the expression of protein chaperone genes as well as CHOP and XBP1. There is evidence that SARS-CoV infection inhibits ATF6 cleavage [10.1016/j.virol.2009.02.021]. 
Protein phosphorylation sites were added based on information from PhosphoSitePlus (R), www.phosphosite.org.

Linked pathways: ER protein chaperones Lipid biosynthesis ER-associated degradation; Amino acid synthesis Antioxidant response Apoptosis; Global protein translation; Apoptosis; RIDD; SARS, IBV infection; SARS, OC43, MHV, IBV infection
Diagram labels: ER lumen; SARS; Splicing; Cytosol; Golgi; MERS; SARS, 229E MHV; Nucleus; Prosurvival genes; ER protein chaperones
References:
- Gordon DE et al. (2020) A SARS-CoV-2 protein interaction map reveals targets for drug repurposing. Nature. PMID 32353859
- Sung SC et al. (2009) The 8ab protein of SARS-CoV is a luminal ER membrane-associated protein and induces the activation of ATF6. Virology. PMID 19304306
- Ye J et al. (2000) ER stress induces cleavage of membrane-bound ATF6 by the same proteases that process SREBPs. Mol Cell. PMID 11163209
- Cui W et al. (2011) The structure of the PERK kinase domain suggests the mechanism for its activation. Acta Crystallogr D Biol Crystallogr. PMID 21543844
- DeDiego ML et al. (2011) Severe acute respiratory syndrome coronavirus envelope protein regulates cell stress response and apoptosis. PLoS Pathog. PMID 22028656
- Fung TS et al. (2019) Human Coronavirus: Host-Pathogen Interaction. Annu Rev Microbiol. PMID 31226023